id3 (ZFIN:ZDB-GENE-020515-1)
Organism: Danio rerio
Type: Gene Ontology causal activity model

Annotated activities:
- id3 acts causally upstream of or within dopaminergic neuron differentiation [mutant phenotype: PMID 21061380]